Ganglioside Ac-O-9-GD1a(d20:1(4E))

SwissLipids class SLM:000758397.
Synonyms: alpha-N-acetyl-9-O-acetylneuraminosyl-(2->3)-beta-D-galactosyl-(1->3)-N-acetyl-beta-D-galactosaminyl-(1->4)-[N-acetyl-alpha-neuraminosyl-(2->3)]-beta-D-galactosyl-(1->4)-beta-D-glucosyl-(1<->1')-ceramide(d20:1(4E))(2-)
Parent class: alpha-N-acetyl-9-O-acetylneuraminosyl-(2->3)-beta-D-galactosyl-(1->3)-N-acetyl-beta-D-galactosaminyl-(1->4)-[N-acetyl-alpha-neuraminosyl-(2->3)]-beta-D-galactosyl-(1->4)-beta-D-glucosyl-(11')-ceramide(2-)
Formula: C71H117N4O40R
SMILES: [C@@]1(O[C@H]2[C@H]([C@H](O[C@H]([C@@H]2O)O[C@@H]3[C@H](O[C@@H](OC[C@@H]([C@@H](/C=C/CCCCCCCCCCCCCCC)O)NC(=O)*)[C@@H]([C@H]3O)O)CO)CO)O[C@H]4[C@@H]([C@H]([C@@H](O)[C@H](O4)CO)O[C@@H]5O[C@@H]([C@@H]([C@@H]([C@H]5O)O[C@]6(O[C@]([C@@H]([C@H](C6)O)NC(C)=O)([C@@H]([C@@H](COC(C)=O)O)O)[H])C([O-])=O)O)CO)NC(C)=O)(O[C@]([C@H](NC(=O)C)[C@H](C1)O)([C@@H]([C@H](O)CO)O)[H])C([O-])=O
ChEBI: CHEBI:142216
Lipid structures in the class: 85